Relations of Homo sapiens N-[(E)-4-ammoniobutylidene]propane-1,3-diaminium in Recon X, through Pathway Commons
The pairs below are inferred automatically from reactions and complexes. Any citations are for those, not for the pair itself.

N-[(E)-4-ammoniobutylidene]propane-1,3-diaminium is produced from 1-pyrrolinium [PMID 9188485]; spermidine(3+) [PMID 9188485]; trimethylenediaminium [PMID 9188485].
N-[(E)-4-ammoniobutylidene]propane-1,3-diaminium is used to produce 1-pyrrolinium [PMID 9188485]; spermidine(3+) [PMID 9188485]; trimethylenediaminium [PMID 9188485].